Left side:
- cadaverine [cadaverine(2+)]: CHEBI:58384; formula C5H16N2, charge 2; SMILES [NH3+]CCCCC[NH3+]
- acetyl-CoA [acetyl-CoA(4−)]: CHEBI:57288; formula C23H34N7O17P3S, charge -4; SMILES CC(=O)SCCNC(=O)CCNC(=O)[C@H](O)C(C)(C)COP(=O)([O-])OP(=O)([O-])OC[C@H]1O[C@@H](n2cnc3c(N)ncnc32)[C@H](O)[C@@H]1OP(=O)([O-])[O-]
Right side:
- N-acetylcadaverine [N-acetylcadaverine(1+)]: CHEBI:134408; formula C7H17N2O, charge 1; SMILES CC(=O)NCCCCC[NH3+]
- CoA [coenzyme A(4−)]: CHEBI:57287; formula C21H32N7O16P3S, charge -4; SMILES CC(C)(COP(=O)([O-])OP(=O)([O-])OC[C@H]1O[C@@H](n2cnc3c(N)ncnc32)[C@H](O)[C@@H]1OP(=O)([O-])[O-])[C@@H](O)C(=O)NCCC(=O)NCCS
- H(+) [hydron]: CHEBI:15378; formula H, charge 1; SMILES [H+]
Reaction SMILES (left to right): [NH3+]CCCCC[NH3+].CC(=O)SCCNC(=O)CCNC(=O)[C@H](O)C(C)(C)COP(=O)([O-])OP(=O)([O-])OC[C@H]1O[C@@H](N2C=NC3=C2N=CN=C3N)[C@H](O)[C@@H]1OP(=O)([O-])[O-]>>CC(=O)NCCCCC[NH3+].CC(C)(COP(=O)([O-])OP(=O)([O-])OC[C@H]1O[C@@H](N2C=NC3=C2N=CN=C3N)[C@H](O)[C@@H]1OP(=O)([O-])[O-])[C@@H](O)C(=O)NCCC(=O)NCCS.[H+]
Status: approved, chemically balanced.

Enzymes curated in Swiss-Prot (1 proteins, 1 organisms):
- Paramecium bursaria Chlorella virus 1 (PBCV-1): A654L, Viral polyamine acetyltransferase (O41136; experimental; PMID:22277659)

Literature: PMID:22277659

These participants make up RHEA:79547: cadaverine + acetyl-CoA = N-acetylcadaverine + CoA + H(+)
Gene Ontology function: GO:0004145 diamine N-acetyltransferase activity
Specific form of: an alkane-alpha,omega-diamine + acetyl-CoA = an N-acetylalkane-alpha,omega-diamine + CoA + H(+) (RHEA:11116)
